SynGO synapse annotation of Cacnb4
Organism: Rattus norvegicus
Type: Gene Ontology causal activity model
Rationale: A fusion construct of the beta4 subunit with GFP at its N terminus was overexpressed in low density hippocampal cultures (viral infection). This displayed a punctate pattern in axons and showed partial colocalization with the synaptic vesicle marker synaptobrevin II (antibody staining). 30/6/2017 Pim - In these experiments only the presynaptic neuron is labeled (low density cultures, not all cells infected with the virus). This way co-localization observed with this "sub-resolution" technique can be explained as "presynaptic" localization.. Experimental description: Continental hippocampal cultures were prepared from rat brains. After 9-14 days in culture cells were infected with activated Semliki Forest virus containing the appropriate cDNAs. 30/6/2017 Pim Over-expressed protein is of rat species: "The rat β4 cDNA (13) was amplified with the following primer pairs, ...."
Gene products: Cacnb4

Annotated activities:
1. activity of Cacnb4 [PMID 10931840]
   occurs in: presynapse (part of hippocampal formation) [PMID 10931840]